Possible Homo sapiens genes, matched automatically to the figure's text: EMP1, WDTC1

Caption: Enzymatic synthesis of thymidine-triphosphate (TTP).
Paper: Characterization of the TDP-d-ravidosamine biosynthetic pathway: one-pot enzymatic synthesis of TDP-d-ravidosamine from thymidine-5-phosphate and glucose-1-phosphate. Madan K. Kharel, et al. Org Biomol Chem. ;9(6):1799-1808. PMC4482361, S2
Pathway figure: Enzymatic synthesis of thymidine-triphosphate (TTP)
